C7orf25
Organism: Homo sapiens
Identifier: Q9BPX7
Protein name: UPF0415 protein C7orf25

Regulation collected from pathway and interaction resources:
- BRD4 (Bromodomain-containing protein 4) acts on C7orf25 [HPRD, PhosphoPoint, SPIKE; PMID 16169070]
- FOXP3 (Forkhead box protein P3) regulates transcription of C7orf25 [HTRIdb; PMID 20554955]
- Binding partners, no direction known: FRA10AC1 [HPRD, SPIKE; PMID 16169070]; FZR1 [HPRD, SPIKE; PMID 16169070]; HEXD [HPRD, SPIKE; PMID 16169070, 17145710]

Intercellular roles and location: intracellular